Valsartan impedes epinephrine-induced ICAM-4 activation on normal, sickle cell trait and sickle cell disease red blood cells
Valsartan impedes epinephrine-induced ICAM-4 activation on normal, sickle cell trait and sickle cell disease red blood cells. Jing Zhang, et al. PLoS One. 2019;14(5):e0216467. PMC6513067, Fig 1

. RBC cAMP-PKA-dependent pathway and AT1R vs β-AR dimer/complex.

Automatic matches of the figure's words to Homo sapiens gene names (unchecked): ICAM4, PRKACA, GNAI1, GNAI2, GNAS, PRKAR1B, PRKAR2A, PRKAR2B, GNAI3, GNAO1, PRKACB, PRKACG, GNAT3, GNAL, GNAT1, GNAZ, GNAT2, PRKAR1A
